Candidate Homo sapiens genes, from OCR of the figure and alias matching: EDA, EDAR, EDARADD, TRAF6

Caption: The EDA pathway and its downstream signaling. a EDA binds EDAR that recruits EDARADD B by interacting with its death domain (DD), leading to the downstream activation of the NF-κB pathway []. EDARADD A displays the same functional domains as EDARADD B but its activity is not known. Proteins are shown here with a color code that highlights exon 1A/B boundary. b The two isoforms differ by their short N-terminal part corresponding to the first exon that is close to the TRAF binding sites. Proteins are represented with exon boundaries and exon size (in amino acid) is indicated. Sequences of the short N-terminal peptide encoded by human exon 1A and 1B are represented in yellow (1A) and brown (1B)
Paper: Tinkering signaling pathways by gain and loss of protein isoforms: the case of the EDA pathway regulator EDARADD. Alexa Sadier, et al. BMC Evol Biol. 2015;15:129. PMC4489351, Fig. 1
Pathway figure: EDA pathway and its downstream signaling
